Organism: Homo sapiens

Regulation collected from pathway and interaction resources:
1. LAMA2 (Laminin subunit alpha-2) acts on [this gene product] [EMBRACE, Ramilowski2015; PMID 11054877, 2970671]
2. LAMA1 (Laminin subunit alpha-1) acts on [this gene product] [EMBRACE, Ramilowski2015; PMID 2970671]
3. LAMB2 (Laminin subunit beta-2) acts on [this gene product] [EMBRACE, Ramilowski2015; PMID 2970671]
4. PRND (Prion-like protein doppel) acts on [this gene product] [Ramilowski2015; PMID 1524687315246870]

Intercellular roles and location: cell surface, cell surface ligand, intracellular, receptor
NetPath pathways: Alpha6 Beta4 Integrin

Target: RPSA
Identifier: A0A0C4DG17